Left side:
- a ganglioside GM1b (d18:1(4E)) [α-Neu5Ac-(2→3)-β-D-Gal-(1→3)-β-D-GalNAc-(1→4)-β-D-Gal-(1→4)-β-D-Glc-(1↔1')-Cer(1−)]: CHEBI:78568; formula C56H95N3O31R, charge -1; SMILES *C(=O)N[C@@H](CO[C@@H]1O[C@H](CO)[C@@H](O[C@@H]2O[C@H](CO)[C@H](O[C@@H]3O[C@H](CO)[C@H](O)[C@H](O[C@@H]4O[C@H](CO)[C@H](O)[C@H](O[C@]5(C(=O)[O-])C[C@H](O)[C@@H](NC(C)=O)[C@H]([C@H](O)[C@H](O)CO)O5)[C@H]4O)[C@H]3NC(C)=O)[C@H](O)[C@H]2O)[C@H](O)[C@H]1O)[C@H](O)/C=C/CCCCCCCCCCCCC
- UDP-N-acetyl-alpha-D-galactosamine [UDP-N-acetyl-α-D-galactosamine(2−)]: CHEBI:67138; formula C17H25N3O17P2, charge -2; SMILES CC(=O)N[C@H]1[C@@H](OP(=O)([O-])OP(=O)([O-])OC[C@H]2O[C@@H](n3ccc(=O)[nH]c3=O)[C@H](O)[C@@H]2O)O[C@H](CO)[C@H](O)[C@@H]1O
Right side:
- a ganglioside GalNAc-GM1b (d18:1(4E)) [N-acetyl-β-D-galactosaminyl-(1→4)-[N-acetyl-α-neuraminosyl-(2→3)]-β-D-galactosyl-(1→3)-N-acetyl-β-D-galactosaminyl-(1→4)-β-D-galactosyl-(1→4)-β-D-glucosyl-(1↔1')-ceramide(d18:1(4E))(1−)]: CHEBI:141836; formula C64H108N4O36R, charge -1; SMILES *C(=O)N[C@@H](CO[C@@H]1O[C@H](CO)[C@@H](O[C@@H]2O[C@H](CO)[C@H](O[C@@H]3O[C@H](CO)[C@H](O)[C@H](O[C@@H]4O[C@H](CO)[C@H](O[C@@H]5O[C@H](CO)[C@H](O)[C@H](O)[C@H]5NC(C)=O)[C@H](O[C@]5(C(=O)[O-])C[C@H](O)[C@@H](NC(C)=O)[C@H]([C@H](O)[C@H](O)CO)O5)[C@H]4O)[C@H]3NC(C)=O)[C@H](O)[C@H]2O)[C@H](O)[C@H]1O)[C@H](O)/C=C/CCCCCCCCCCCCC
- UDP [UDP(3−)]: CHEBI:58223; formula C9H11N2O12P2, charge -3; SMILES O=c1ccn([C@@H]2O[C@H](COP(=O)([O-])OP(=O)([O-])[O-])[C@@H](O)[C@H]2O)c(=O)[nH]1
- H(+) [hydron]: CHEBI:15378; formula H, charge 1; SMILES [H+]
Reaction SMILES (left to right): *C(=O)N[C@@H](CO[C@@H]1O[C@H](CO)[C@@H](O[C@@H]2O[C@H](CO)[C@H](O[C@@H]3O[C@H](CO)[C@H](O)[C@H](O[C@@H]4O[C@H](CO)[C@H](O)[C@H](O[C@]5(C(=O)[O-])C[C@H](O)[C@@H](NC(C)=O)[C@]([H])([C@H](O)[C@H](O)CO)O5)[C@H]4O)[C@H]3NC(C)=O)[C@H](O)[C@H]2O)[C@H](O)[C@H]1O)[C@H](O)/C=C/CCCCCCCCCCCCC.CC(=O)N[C@H]1[C@@H](OP(=O)([O-])OP(=O)([O-])OC[C@H]2O[C@@H](N3C=CC(=O)NC3=O)[C@H](O)[C@@H]2O)O[C@H](CO)[C@H](O)[C@@H]1O>>*C(=O)N[C@@H](CO[C@@H]1O[C@H](CO)[C@@H](O[C@@H]2O[C@H](CO)[C@H](O[C@@H]3O[C@H](CO)[C@H](O)[C@H](O[C@@H]4O[C@H](CO)[C@H](O[C@@H]5O[C@H](CO)[C@H](O)[C@H](O)[C@H]5NC(C)=O)[C@H](O[C@]5(C(=O)[O-])C[C@H](O)[C@@H](NC(C)=O)[C@]([H])([C@H](O)[C@H](O)CO)O5)[C@H]4O)[C@H]3NC(C)=O)[C@H](O)[C@H]2O)[C@H](O)[C@H]1O)[C@H](O)/C=C/CCCCCCCCCCCCC.O=C1C=CN([C@@H]2O[C@H](COP(=O)([O-])OP(=O)([O-])[O-])[C@@H](O)[C@H]2O)C(=O)N1.[H+]
Status: preliminary, chemically balanced.

These participants make up RHEA:79975: a ganglioside GM1b (d18:1(4E)) + UDP-N-acetyl-alpha-D-galactosamine = a ganglioside GalNAc-GM1b (d18:1(4E)) + UDP + H(+)
Specific form of: a ganglioside GM1b + UDP-N-acetyl-alpha-D-galactosamine = a ganglioside GalNAc-GM1b + UDP + H(+) (RHEA:79683)
